Indomethacin
Caenorhabditis elegans, Comparative Toxicogenomics Database, MeSH D007213

Indomethacin results in decreased expression of mRNA:
- ctl-2, ctl-3, skn-1, sod-1, sod-2, sod-3 (PMID 38840409)

Effects on cell and tissue processes:
- Indomethacin affects determination of adult lifespan, in Body Regions (PMID 38840409)
- PMK-1 protein promotes the reaction [Indomethacin affects determination of adult lifespan], in Body Regions (PMID 38840409)
- Indomethacin results in decreased musculoskeletal movement, in Body Regions, Head (PMID 38840409)
- Indomethacin results in increased negative regulation of cellular response to heat, in Body Regions (PMID 38840409)
- PMK-1 protein promotes the reaction [Indomethacin results in increased negative regulation of cellular response to heat], in Body Regions (PMID 38840409)
- Indomethacin results in increased positive regulation of reactive oxygen species biosynthetic process, in Body Regions (PMID 38840409)
